unm_swuv11a (ZFIN:ZDB-GENE-150729-12)
Organism: Danio rerio
Type: Gene Ontology causal activity model

Annotated activities:
- ZDB-GENE-150729-12 acts causally upstream of or within digestive tract development [mutant phenotype: PMID 25824031]
- ZDB-GENE-150729-12 acts causally upstream of or within liver development [mutant phenotype: PMID 25824031]